Signaling by noradrenaline mediated by ADRA2B receptor via G-alpha-o (inhibitory) (Human)
GO-CAM causal activity model. Organism: Homo sapiens.

Steps, upstream to downstream:
1. alpha2-adrenergic receptor activity, enabled by ADRA2B [PMID 11056163]
   input: GNAO1 [PMID 32152538]
   occurs in: plasma membrane [PMID 29069590]
   part of: adenylate cyclase-inhibiting G protein-coupled receptor signaling pathway [PMID 11056163]
   small-molecule activator (+): (R)-noradrenaline(1+)
   directly positively regulates (+) step 2 (GNAO1 G protein activity) [PMID 37963465]
2. G protein activity, enabled by GNAO1 [GO_REF:0000024]
   occurs in: cytoplasmic side of plasma membrane [PMID 33408414]
   part of: adenylate cyclase-inhibiting G protein-coupled receptor signaling pathway [PMID 29925951]
   directly negatively regulates (-) step 3 (ADCY6 adenylate cyclase activity) [GO_REF:0000024]
3. adenylate cyclase activity, enabled by ADCY6 [PMID 17916776, PMID 23842570]
   output: 3',5'-cyclic AMP [PMID 17916776, PMID 23842570]
   part of: adenylate cyclase-inhibiting G protein-coupled receptor signaling pathway [GO_REF:0000024]

Gene products: ADCY6, ADRA2B, GNAO1